One subsystem of STM_v1_0, a genome-scale metabolic model of Salmonella enterica subsp. enterica serovar Typhimurium str. LT2: 2 reactions and 3 genes.

- ATP + L-Glutamate + Ammonium → ADP + L-Glutamine + H+ + Phosphate in the cytosol. Glutamine synthetase (EC 6.3.1.2), encoded by glnA. Rhea 16172, 16171; KEGG R00253; MetaNetX MNXR100024.
- 2-Oxoglutarate + L-Glutamine + H+ + NADPH → 2 L-Glutamate + NADP+ in the cytosol. Glutamate synthase (NADPH) (EC 1.4.1.13), encoded by gltB and gltD. Rhea 15503, 15501; KEGG R00114; MetaNetX MNXR100291.

Subsystem: Glutamate metabolism